One subsystem of iAM_Pb448, a genome-scale metabolic model of Plasmodium berghei: 1 reaction and 3 genes.
The model file names no subsystems; reactions are grouped by the subsystem or pathway that their identifiers have in BiGG, VMH, KEGG or MetaCyc, so a group may be only a fragment of its pathway.

- ATP + Biotin + H+ → Biotinyl 5 AMP + Diphosphate in the cytosol. Biotin acetyl CoA carboxylase ligase (EC 6.3.4.10, 6.2.1.11, 6.3.4.15, 6.3.4.11, 6.3.4.9), encoded by PBANKA_051100 or PBANKA_132360 or PBANKA_133280.

Genes: PBANKA_051100, PBANKA_132360, PBANKA_133280

Subsystem: Biotin metabolism